MNXR97329: Delta5 desaturase (16:0/18:3(5Z,9Z,12Z))

Reaction: 2 NADH (MNXM10) + Diacylglyceryl-N,N,N-trimethylhomoserine (16:0/18:2(9Z,12Z)) (MNXM146546) + O2 (MNXM735438) = Diacylglyceryl-N,N,N-trimethylhomoserine (16:0/18:3(5Z,9Z,12Z)) (MNXM146547) + 2 NAD(+) (MNXM8) + 2 H2O (WATER)
Not balanced or not checked.
Compounds:
- NADH (MNXM10; chebi:57945), C21H27N7O14P2, charge -2, SMILES NC(=O)C1=CN([C@@H]2O[C@H](COP(=O)([O-])OP(=O)([O-])OC[C@H]3O[C@@H](N4C=NC5=C4N=CN=C5N)[C@H](O)[C@@H]3O)[C@@H](O)[C@H]2O)C=CC1
- Diacylglyceryl-N,N,N-trimethylhomoserine (16:0/18:2(9Z,12Z)) (MNXM146546; biggM:dgts1601829Z12Z)
- O2 (MNXM735438; chebi:15379), O2, charge 0, SMILES O=O
- Diacylglyceryl-N,N,N-trimethylhomoserine (16:0/18:3(5Z,9Z,12Z)) (MNXM146547; biggM:dgts1601835Z9Z12Z)
- NAD(+) (MNXM8; chebi:57540), C21H26N7O14P2, charge -1, SMILES NC(=O)C1=CC=C[N+]([C@@H]2O[C@H](COP(=O)([O-])OP(=O)([O-])OC[C@H]3O[C@@H](N4C=NC5=C4N=CN=C5N)[C@H](O)[C@@H]3O)[C@@H](O)[C@H]2O)=C1
- H2O (WATER; mnx:WATER), H2O, charge 0, SMILES [H]O[H]

The same reaction in each source database:
- BiGG DGTSD5DS1601835Z9Z12Z (Delta5 desaturase (16:0/18:3(5Z,9Z,12Z))): 2 H2O H2O + 2 Nicotinamide adenine dinucleotide + Diacylglyceryl-N,N,N-trimethylhomoserine (16:0/18:3(5Z,9Z,12Z)) = 2 Nicotinamide adenine dinucleotide - reduced + O2 O2 + Diacylglyceryl-N,N,N-trimethylhomoserine (16:0/18:2(9Z,12Z))
- ModelSEED rxn34932 (delta5 desaturase (16:0/18:3(5Z,9Z,12Z)); R_DGTSD5DS1601835Z9Z12Z): 2 NADH + O2 + 2 H+ + diacylglyceryl-N,N,N-trimethylhomoserine (16:0/18:2(9Z,12Z)) = 2 H2O + 2 NAD + diacylglyceryl-N,N,N-trimethylhomoserine (16:0/18:3(5Z,9Z,12Z))
